Antioxidants in brain tumors: current therapeutic significance and future prospects
Antioxidants in brain tumors: current therapeutic significance and future prospects. Xuchen Qi, et al. Mol Cancer. 2022;21:204. PMC9615186, F1

Oxidative stress and redox pathway in normal (above) and cancer cells (below). ROS regulate several signaling events by regulating the transcriptions of different genes in a hypoxic microenvironment that regulate the cell cycle, proliferation, and apoptosis. ROS endorse lipid peroxidation, promote electron leakage, and trigger Ca2+ release from intracellular stores. ROS in moderate concentrations activate oncogenes and suppress tumor suppressor genes that in turn increase ROS concentration. Intracellular free Ca2+ triggers PKC activation that promotes proliferation. OS also endorses antioxidant genes, promotes angiogenesis, and triggers DNA mutation. In addition, ROS induce HDACs that activate oncogenes and inhibit tumor suppressor genes through epigenetic regulation. Red arrows indicate downstream events and red lines indicate inhibition. Akt, protein kinase B; HDACs, histone deacetylases; HIF-1α, hypoxia-inducible factor 1-alpha; IҡBα, nuclear factor of kappa light polypeptide gene enhancer in B-cells inhibitor, alpha; MAPKs, mitogen-activated protein kinases; NF-κB, nuclear factor kappa-light-chain-enhancer of activated B cells; Nrf-2, nuclear factor erythroid 2-related factor 2; OXO, oxalate oxidase; PI3K, phosphoinositide 3-kinases; PKC, protein kinase C; PTEN, phosphatase and tensin homolog; ROS, reactive oxygen species; TS genes, tumor suppressor genes

Text mining of the figure suggests these Mus musculus genes: Pten, Hif1a, Nfe2l2
